Text mining of the figure suggests these Danio rerio genes: sox3, sox2, gfap
Text mining of the figure suggests these Homo sapiens genes: SOX3, SOX2, DCX, GFAP, HES1
Text mining of the figure suggests these Mus musculus genes: Sox3, gs, Gs, Sox2, Dcx, Gfap, Hes1

Caption: Model for the role of Wnt signaling in hypothalamic progenitor differentiation. In zebrafish (above), Wnt signaling is active in unspecified embryonic progenitors and Sox3+ post-embryonic neural progenitors, but is lost as these cells undergo neurogenesis. Wnt signaling promotes mitotic activity in progenitors, and is also required for their ability to undergo neuronal differentiation, which underlies the transition from an “uncommitted” to a “committed” progenitor state. Finally, Wnt signaling must be inhibited for differentiation to proceed. In contrast the formation of radial glia is inhibited by Wnt activity. In the adult mouse (below), Wnt signaling is active in ventricular/subventricular zone cells (VZ/SVZ) that express neural progenitor markers, and in parenchymal zone cells that express neuronal and neuronal precursor markers. Ventricular Hes1+ progenitors do not require Wnt activity to make radial glial tanycytes, and ectopic pathway activity inhibits radial glial formation at the expense of other fates.
Paper: Wnt signaling regulates post-embryonic hypothalamic progenitor differentiation. Xu Wang, et al. Dev Cell. ;23(3):624-636. PMC3445042, F7
Pathway figure: The role of Wnt signaling in hypothalamic progenitor differentiation
